Organism: Homo sapiens
Source: UbiBrowser, known E3 ligase substrates

Substrates (1):
- PFKFB3 (6-phosphofructo-2-kinase/fructose-2,6-biphosphatase 3): PMID 34079757

E3 family: F-box
E3 ubiquitin ligase: KDM2A (lysine demethylase 2A)
